Type: protein
Organism: Homo sapiens

Curated causal relations that act on it:
1. glutamic acid (small molecule) up-regulates the activity of [this protein] by chemical activation.
  Evidence (PMID 27586965; Homo sapiens): Glutamate is the major excitatory neurotransmitter in the mammalian central nervous system (CNS) and exerts its biological activity through a variety of receptors. Glutamate receptors (GluRs) are divided into two major classes on the basis of the mechanism by which they relay their signal: the ionotropic glutamate receptors (iGluRs), which are ligand-gated cation channels, and the metabotropic glutamate receptors (mGluRs) that are G protein-coupled receptors

Regulated entity: GRIK1
Identifier: P39086
Protein name: Glutamate receptor ionotropic, kainate 1